Protein complexes predicted from mass spectrometry experiments, hu.MAP 3.0, confidence level 5 of 6 (1 is the highest)
Organism: Homo sapiens
Each line gives the genes, then the name.

SYNJ1, AP1G1, SPAG6, AP1G2, AP2A2, AP2A1, EPS15, AP2S1, AP1S2, AP1S1, AP2B1, FCHO2, AP1B1, CLINT1, RALBP1, ITSN1, MEA1, AAK1, RUNDC3A, AP1AR, AAGAB, AFTPH, ARFGAP1, NECAP1, REPS2, STON2, AP2M1, REPS1, RUNDC3B, AP1S3, SGIP1, CCDC32, AP1M1, KIF13A, NECAP2, ITSN2, HEATR5B, EPS15L1, SYNRG, AP1M2 -> Complex 10876.1
PTPRF, AXL, SLC8A1, ACVR1B, FKBP1B, ACVR1, ACVR2B, KCNK18, TMEM204, PI4K2A -> Complex 10877.1
RAC2, DOCK1, DOCK3, DOCK4, ELMO1, DOCK2, ELMO3, ELMO2, HS3ST4 -> Complex 10878.1
SNX2, SNX1, HEPACAM, PAMR1, SNX32, C1orf87, KLHL1, SNX6, SNX5 -> Complex 10879.1
GSTA4, GSTA1, GSTA2, STARD6, GSTA3, GSTA5, GIN1 -> Complex 10880.1
BLTP2, RADX, XKRX, VPS13C, VPS13B, LGALS12, VPS13A, DNAJC7, SPEF1 -> Complex 10881.1
TRIM13, KIR3DL2, TMEM35B -> Complex 10882.1
C1orf226, NOS1AP, PIP4K2A, PIP4K2B, PIP4K2C -> Complex 10883.1
TFAM, KCTD2, ZNF672, CDC42BPA, ZNF57, KCTD17, FAM89A, REPIN1, NLRP1, THAP9, ZNF358, TMEM45A, KCTD5, KCND2, POLK -> Complex 10884.1
ARSB, SGSH, LCN6, PCSK5, ART5, MAN2B2 -> Complex 10885.1
RLBP1, TAS1R2, A4GALT, PLEKHB1, OR10H1 -> Complex 10886.1
RHOBTB1, APBB3, APLP1, RHOBTB2 -> Complex 10887.1
SCGB1D1, EPX, CCDC148, OR13C3, MUCL1 -> Complex 10888.1
TSPAN6, CD276, CLEC5A -> Complex 10889.1
GRAP2, USP8, RAPGEF6, PTPN23, GAB2 -> Complex 10890.1
RARA, RARB, RARG, RXRB, NR1H4 -> Complex 10891.1
SYN3, DUSP2, SYN2 -> Complex 10892.1
PFN2, VASP, ZYX, PLEKHH2, ENAH, WBP2, SLAIN2, EVL, TACC3, SESN1 -> Complex 10893.1
PLP2, SGO2, ZBTB21 -> Complex 10894.1
ZNF185, LYPLA2, IL12RB1, PREP -> Complex 10895.1
TLE1, EN1, HES1 -> Complex 10896.1
ZNF136, FBLN2, EFEMP1, ZNF460, ZNF628, ZNF627, ZNF778, ZNF696 -> Complex 10897.1
SACK1G, WDR62, KIF1B, RAF1, ARAF, HDAC4, EML3, PTOV1, RASSF8, AFAP1L1, PARD3, HDAC7, IRS2 -> Complex 10898.1
PDHX, TLR2, PDHA1, DLAT, PDHB, STAT5A, STAT5B, PDK1, PDK2, PDK3 -> Complex 10899.1
IDH1, LCP1, PLS3, PLS1, METTL6, DKK2 -> Complex 10900.1
CCDC85C, PPP1R11, RASSF7, PPP1R8, CCDC85B, RASIP1, PPP1R18, CNST, ZFYVE16, LMTK2, KIF18A, PPP1R13B -> Complex 10901.1
MCAM, NID2, LAMA4, PILRA -> Complex 10902.1
UBE2H, STAC2, SGPP2, STAC -> Complex 10903.1
KPRP, ST8SIA1, FAM217B -> Complex 10904.1
RBM47, RBMS1, PUM1, SZRD1, PUM2, UPF1 -> Complex 10905.1
XKRX, PRRT2, TMPRSS12, FAM234A -> Complex 10906.1
SSTR5, HOXD12, KLRB1, ARFGEF1 -> Complex 10907.1
HMGCL, FPGS, HMGCLL1 -> Complex 10908.1
DDX3Y, NPM1, NPM2, SENP5 -> Complex 10909.1
MCIDAS, E2F3, POMC, MYBL1, MYBL2, RBL1, E2F1, RBL2, TFDP2, E2F2, E2F5, E2F4, LIN52, LIN9, LIN54, LIN37, TESMIN -> Complex 10910.1
IPO5, RANBP6, NOL9, SENP3, ARMCX3 -> Complex 10911.1
RAMP2, MRPL12, MTFMT, MTFR1L -> Complex 10912.1
USP2, LYPLA2, NPSR1, IL38, OTUB2, OAZ3 -> Complex 10913.1
BLVRB, GMPS, ETF1, UBE2L3, PTPN11 -> Complex 10914.1
MARCKSL1, FNDC3B, TENT2, TENT5B, TENT5A, BCCIP, FNDC3A -> Complex 10915.1
